Sodium/myo-inositol cotransporter 2 (gene SLC5A11, UniProt Q8WWX8, HMDBP06856, locus 16p12.1); also called Na(+)/myo-inositol cotransporter 2, Sodium-dependent glucose cotransporter, Sodium/glucose cotransporter KST1, Solute carrier family 5 member 11, Sodium/myo-inositol transporter 2, SMIT2

Organism: Homo sapiens
Location: Membrane; Multi-pass membrane protein
General function: Involved in transporter activity
Specific function: Involved in the sodium-dependent cotransport of myo-inositol (MI) with a Na(+):MI stoichiometry of 2:1. Exclusively responsible for apical MI transport and absorption in intestine. Also can transport D-chiro-inositol (DCI) but not L-fructose. Exhibits stereospecific cotransport of both D-glucose and D-xylose. May induce apoptosis through the TNF-alpha, PDCD1 pathway. May play a role in the regulation of MI concentration in serum, involving reabsorption in at least the proximal tubule of the kidney.
Domains: SSF (PF00474)

Associated metabolites
Sodium; D-Xylose

Gene Ontology
Biological process: sodium ion transport; transmembrane transport; apoptotic process; carbohydrate transport
Cellular component: integral to membrane; plasma membrane
Component: membrane; cell part
Function: transporter activity
Molecular function: transporter activity; symporter activity
Process: establishment of localization; transport; transmembrane transport

References
PMID 14702039, PMID 15489334, PMID 12039040, PMID 15172003, PMID 18069935